A KEGG ortholog group

Reactions catalysed:
  D-Xylose + NADP+ <=> D-Xylonolactone + NADPH + H+ (R01430)
  1,2-Dihydronaphthalene-1,2-diol + NADP+ <=> Naphthalene-1,2-diol + NADPH + H+ (R07015)

Pathways:
  Pentose and glucuronate interconversions (map00040)
  Metabolism of xenobiotics by cytochrome P450 (map00980)
  Metabolic pathways (map01100)

Functional classification:
  Enzymes > 1. Oxidoreductases > 1.1  Acting on the CH-OH group of donors > 1.1.1  With NAD+ or NADP+ as acceptor > 1.1.1.179  D-xylose 1-dehydrogenase (NADP+, D-xylono-1,5-lactone-forming)
  Enzymes > 1. Oxidoreductases > 1.3  Acting on the CH-CH group of donors > 1.3.1  With NAD+ or NADP+ as acceptor > 1.3.1.20  trans-1,2-dihydrobenzene-1,2-diol dehydrogenase

This ortholog is dihydrodiol dehydrogenase / D-xylose 1-dehydrogenase (NADP).
KEGG ortholog K00078
Symbol: DHDH
EC: 1.3.1.20, 1.1.1.179

Genes in model organisms:
  Homo sapiens (human): DHDH
  Mus musculus (house mouse): Dhdh
  Drosophila melanogaster (fruit fly): CG13280, CG3597, CG3609
  Rattus norvegicus (rat): Dhdh
  Danio rerio (zebrafish): dhdh.1, dhdh.2

Cross-references:
  GO: 0047115 0047837

References:
  Carbone V et al. Structural and functional features of dimeric dihydrodiol dehydrogenase. Cell Mol Life Sci 65:1464-74 (2008) doi:10.1007/s00018-008-7508-5
  Arimitsu E et al. Cloning and sequencing of the cDNA species for mammalian dimeric dihydrodiol dehydrogenases. Biochem J 342 Pt 3:721-8 (1999)
